(Gal)2 (GlcNAc)4 (LFuc)1 (Man)3 (Asn)1
KEGG glycan G01818

## Properties
  Mass: 1769.6 (Asn)
  Composition: (Gal)2 (GlcNAc)4 (LFuc)1 (Man)3 (Asn)1

## References
  Takamatsu S et al. Unusually high expression of N-acetylglucosaminyltransferase-IVa in human choriocarcinoma cell lines: a possible enzymatic basis of the formation of abnormal biantennary sugar chain. Cancer Res 59:3949-53 (1999) PMID:10463590
